Curated chemical-gene interactions, Comparative Toxicogenomics Database
Organism: Homo sapiens

Effects on cell and tissue processes:
- the compound results in decreased cellular metabolic process, in MCF-7 Cells (PMID 26648332)
- the compound results in decreased cellular metabolic process, in Breast, Cell Line, Tumor (PMID 26648332)

Compound: BAY 73-6691 (MeSH C507056)
